Subunit: SLC5A1
Organism: Homo sapiens

Complexes listed under this subunit:
SLC5A1, PDZK1IP1 [PDB; PDB:7yni, PDB:7wmv]